catalase
KEGG ortholog K03781
Symbol: katE, CAT, catB, srpA
EC: 1.11.1.6

## Reactions catalysed
- 2 Hydrogen peroxide <=> Oxygen + 2 H2O (R00009)
- Methanol + Hydrogen peroxide <=> Formaldehyde + 2 H2O (R00602)
- 2 3-Hydroxyanthranilate + 4 Oxygen <=> Cinnavalininate + 2 Superoxide + 2 Hydrogen peroxide + 2 H+ (R02670)

## Pathways
- Tryptophan metabolism (map00380)
- Glyoxylate and dicarboxylate metabolism (map00630)
- Metabolic pathways (map01100)
- Biosynthesis of secondary metabolites (map01110)
- Carbon metabolism (map01200)
- MAPK signaling pathway - yeast (map04011)
- MAPK signaling pathway - plant (map04016)
- FoxO signaling pathway (map04068)
- Peroxisome (map04146)
- Peroxisome - yeast (map04149)
- Longevity regulating pathway (map04211)
- Longevity regulating pathway - worm (map04212)
- Longevity regulating pathway - multiple species (map04213)
- Amyotrophic lateral sclerosis (map05014)
- Pathways of neurodegeneration - multiple diseases (map05022)
- Chemical carcinogenesis - reactive oxygen species (map05208)

## Modules
- Photorespiration (M00532)

## Diseases
- Acatalasemia (H00203)

## Functional classification
- Enzymes > 1. Oxidoreductases > 1.11  Acting on a peroxide as acceptor > 1.11.1  Peroxidases > 1.11.1.6  catalase

## Genes in model organisms
- Homo sapiens (human): CAT
- Mus musculus (house mouse): Cat
- Drosophila melanogaster (fruit fly): Cat, CatB
- Caenorhabditis elegans (nematode): ctl-3, ctl-2, ctl-1
- Saccharomyces cerevisiae (budding yeast): CTA1, CTT1
- Arabidopsis thaliana (thale cress): CAT3, CAT1, CAT2
- Escherichia coli K-12 MG1655: katE
- Bacillus subtilis subsp. subtilis 168: katA, katX, katE
- Rattus norvegicus (rat): Cat
- Danio rerio (zebrafish): cat
- Schizosaccharomyces pombe (fission yeast): ctt1
- Oryza sativa japonica (Japanese rice): CAT-A, 4331509, CAT-B
- Pseudomonas aeruginosa PAO1: katE, katA, katB

## Cross-references
- COG: COG0753
- GO: 0004096

## References
- Takeuchi A et al. A human erythrocyte-derived growth-promoting factor with a wide target cell spectrum: identification as catalase. Cancer Res 55:1586-9 (1995) PMID:7882369
- Herbert D and Pinsent J. Crystalline human erythrocyte catalase. Biochem J 43:203-5 (1948) doi:10.1042/bj0430203
- Taub J et al. A cytosolic catalase is needed to extend adult lifespan in C. elegans daf-C and clk-1 mutants. Nature 399:162-6 (1999) doi:10.1038/20208
- Martins D and English AM. Catalase activity is stimulated by H(2)O(2) in rich culture medium and is required for H(2)O(2) resistance and adaptation in yeast. Redox Biol 2:308-13 (2014) doi:10.1016/j.redox.2013.12.019
